Galk1: innate immunity interactions
Curated in InnateDB. Organism: Mus musculus.

Complex of 12 interactors (physical association). pull down, B cell, B-lymphoma cell line, PMID 21186367
Complex of 3 interactors (physical association; Galk1 dna). chromatin immunoprecipitation assay, hepatoma cell line, PMID 14521963
Eed interacts with Galk1 (physical association). coimmunoprecipitation, stem cell, embryo, PMID 24457600; affinity chromatography technology, PMID 24457600